ioversol
Mus musculus, Comparative Toxicogenomics Database, MeSH C054871

Effects on cell and tissue processes:
- ioversol results in increased histamine secretion, in Plasma (PMID 34774977)
- ioversol results in increased inflammatory response, in Skin (PMID 34774977)
